Pathway: urea cycle
Organism: Brucella melitensis biotype 1 (strain ATCC 23456 / CCUG 17765 / NCTC 10094 / 16M)

Class: Nitrogen metabolism

Sub-pathway: L-ornithine and urea from L-arginine
Step 1 of 1: Arginase, gene arcB (BMEII0396), UniProt P0A2X9, EC 3.5.3.1
  L-arginine + H2O = urea + L-ornithine [RHEA:20569]
  Cofactors: Mn(2+)
  Evidence for the pathway: by similarity
